Enzyme: HSPA5
Organism: Homo sapiens
Modification: phosphorylation
Protein name: Endoplasmic reticulum chaperone BiP

Substrates and sites (the sources may list a subunit or partner of the modifying enzyme):
1. HSPA5: Thr229 [PhosphoSite]